NFYA (nuclear transcription factor Y subunit alpha)
Homo sapiens, CollecTRI

Content: signed transcription factor to target gene interactions collected from curated and text-mined resources

Activated targets (89):
- MAP2K3 (mitogen-activated protein kinase kinase 3): NTNU curated (sign from the factor's usual mode); PMID 20223820
- GFI1B (growth factor independent 1B transcriptional repressor): SIGNOR, TRRUST; PMID 19965638
- DDIT3 (DNA damage inducible transcript 3): TRRUST (sign from the factor's usual mode); PMID 20023394
- HOXB7 (homeobox B7): TRRUST (sign from the factor's usual mode); PMID 12697323
- CDKN2A (cyclin dependent kinase inhibitor 2A): HTRI (sign from the factor's usual mode); PMID 19340300
- PIWIL1 (piwi like RNA-mediated gene silencing 1): NTNU curated; PMID 22661915
- SLC13A4 (solute carrier family 13 member 4): NTNU curated (sign from the factor's usual mode); PMID 23485456
- IL4 (interleukin 4): CytReg; PMID 7930616
- NFYA (nuclear transcription factor Y subunit alpha): ExTRI (sign from the factor's usual mode); PMID 10362252, 12741956, 15388790, 17289878, 18446193, 22285817, 24303077
- FXR2 (FMR1 autosomal homolog 2): TRRUST; PMID 16886907
- CCNB2 (cyclin B2): ExTRI, GEREDB, NTNU curated; PMID 17289878
- ASF1B (anti-silencing function 1B histone chaperone): ExTRI, NTNU curated; PMID 17328667
- STAR (steroidogenic acute regulatory protein): NTNU curated, TFactS; PMID 11250933, 11861536
- SDHB (succinate dehydrogenase complex iron sulfur subunit B): GEREDB; PMID 8195189
- SOX3 (SRY-box transcription factor 3): NTNU curated, TRRUST; PMID 15656994, 19799567
- TM7SF2 (transmembrane 7 superfamily member 2): TFactS; PMID 20138239
- FDPS (farnesyl diphosphate synthase): NTNU curated, TFactS; PMID 20450493, 7665553, 8798690
- BMAL1 (basic helix-loop-helix ARNT like 1): ExTRI, NTNU curated (sign from the factor's usual mode); PMID 24030830
- OGG1 (8-oxoguanine DNA glycosylase): ExTRI, SIGNOR, TRRUST; PMID 14688259, 17989114
- TGFBR2 (transforming growth factor beta receptor 2): ExTRI (sign from the factor's usual mode); PMID 22028617
- VLDLR (very low density lipoprotein receptor): ExTRI (sign from the factor's usual mode); PMID 10064725
- GADD45A (growth arrest and DNA damage inducible alpha): NTNU curated, TRRUST; PMID 11420680, 11525640, 14586402
- CLDN11 (claudin 11): Pavlidis2021; PMID 17226765
- ZNF267 (zinc finger protein 267): GEREDB; PMID 15814297
- HPS5 (HPS5 biogenesis of lysosomal organelles complex 2 subunit 2): ExTRI (sign from the factor's usual mode); PMID 15681052
- AURKA (aurora kinase A): ExTRI, NTNU curated; PMID 17098936
- AMELX (amelogenin X-linked): NTNU curated, TFactS; PMID 16595692
- HLA-E (major histocompatibility complex, class I, E): NTNU curated (sign from the factor's usual mode); PMID 10779326, 16730065, 8051086
- CBS (cystathionine beta-synthase): ExTRI, SIGNOR, TRRUST; PMID 12427542
- MCM8 (minichromosome maintenance 8 homologous recombination repair factor): TFactS; PMID 16325355
- KCNA1 (potassium voltage-gated channel subfamily A member 1): ExTRI (sign from the factor's usual mode); PMID 7592651, 8760361, 9442396
- SDHC (succinate dehydrogenase complex subunit C): GEREDB; PMID 8195189
- ASF1A (anti-silencing function 1A histone chaperone): ExTRI (sign from the factor's usual mode); PMID 17328667
- SCD5 (stearoyl-CoA desaturase 5): NTNU curated (sign from the factor's usual mode); PMID 10400691
- UHRF1 (ubiquitin like with PHD and ring finger domains 1): ExTRI (sign from the factor's usual mode); PMID 21382456
- SQLE (squalene epoxidase): NTNU curated (sign from the factor's usual mode); PMID 12083769
- SCD (stearoyl-CoA desaturase): NTNU curated (sign from the factor's usual mode); PMID 10400691, 18481202
- E2F1 (E2F transcription factor 1): NTNU curated, TFactS; PMID 10446910, 12697671, 20952509
- FDFT1 (farnesyl-diphosphate farnesyltransferase 1): GEREDB (sign from the factor's usual mode); PMID 10209263
- SREBF1 (sterol regulatory element binding transcription factor 1): NTNU curated, TFactS; PMID 15330762, 19716432
- CYP2A6 (cytochrome P450 family 2 subfamily A member 6): TRRUST; PMID 15247629
- FGFR1 (fibroblast growth factor receptor 1): ExTRI (sign from the factor's usual mode); PMID 18446193
- GPAM (glycerol-3-phosphate acyltransferase, mitochondrial): NTNU curated, TFactS; PMID 9054427
- IGFBP1 (insulin like growth factor binding protein 1): HTRI (sign from the factor's usual mode); PMID 10687862
- LDLR (low density lipoprotein receptor): ExTRI, NTNU curated (sign from the factor's usual mode); PMID 7665553
- STK11 (serine/threonine kinase 11): TRRUST (sign from the factor's usual mode); PMID 22412893
- HSPA1A (heat shock protein family A (Hsp70) member 1A): Pavlidis2021; PMID 24041570
- HBB (hemoglobin subunit beta): TRRUST (sign from the factor's usual mode); PMID 15833715
- HSPA5 (heat shock protein family A (Hsp70) member 5): ExTRI, TRRUST (sign from the factor's usual mode); PMID 22530004
- SP3 (Sp3 transcription factor): DoRothEA-A, ExTRI, TRRUST; PMID 16024108
- HMGCS1 (3-hydroxy-3-methylglutaryl-CoA synthase 1): TFactS; PMID 7665553
- CASP1 (caspase 1): ExTRI (sign from the factor's usual mode); PMID 20630860
- ACTB (actin beta): DoRothEA-A, NTNU curated; PMID 1762920
- PNRC2 (proline rich nuclear receptor coactivator 2): TFactS; PMID 16181749
- SOX18 (SRY-box transcription factor 18): NTNU curated, SIGNOR, TRRUST; PMID 18496767
- COL1A2 (collagen type I alpha 2 chain): ExTRI, GEREDB; PMID 7814413
- JUNB (JunB proto-oncogene, AP-1 transcription factor subunit): ExTRI, NTNU curated; PMID 11602259
- CCND2 (cyclin D2): TRRUST; PMID 9339900
- CDC25A (cell division cycle 25A): TFactS; PMID 16598773
- HSPA1B (heat shock protein family A (Hsp70) member 1B): Pavlidis2021; PMID 24041570
- PURA (purine rich element binding protein A): TFactS; PMID 21062477
- LEF1 (lymphoid enhancer binding factor 1): GEREDB; PMID 16081537
- NOTCH1 (notch receptor 1): GEREDB; PMID 16081537
- FAS (Fas cell surface death receptor): TRRUST (sign from the factor's usual mode); PMID 9261184
- GNRHR (gonadotropin releasing hormone receptor): GEREDB; PMID 15388790
- CDKN1B (cyclin dependent kinase inhibitor 1B): TRRUST; PMID 15064717
- SREBF2 (sterol regulatory element binding transcription factor 2): TFactS; PMID 8900111
- RGS4 (regulator of G protein signaling 4): ExTRI (sign from the factor's usual mode); PMID 20630860
- ME3 (malic enzyme 3): ExTRI (sign from the factor's usual mode); PMID 18446193
- CYC1 (cytochrome c1): ExTRI, GEREDB (sign from the factor's usual mode); PMID 1310523, 2676721, 9894911
- PHGDH (phosphoglycerate dehydrogenase): SIGNOR; PMID 18378410
- SDHD (succinate dehydrogenase complex subunit D): GEREDB; PMID 8195189
- AKR1C1 (aldo-keto reductase family 1 member C1): ExTRI (sign from the factor's usual mode); PMID 20338228
- UQCRQ (ubiquinol-cytochrome c reductase complex III subunit VII): ExTRI, GEREDB (sign from the factor's usual mode); PMID 7588747, 8596431
- FGF4 (fibroblast growth factor 4): GEREDB; PMID 9322240
- TSC2 (TSC complex subunit 2): ExTRI (sign from the factor's usual mode); PMID 17989114
- CGA (glycoprotein hormones, alpha polypeptide): GEREDB (sign from the factor's usual mode); PMID 1352292
- FSHB (follicle stimulating hormone subunit beta): NTNU curated (sign from the factor's usual mode); PMID 12730328
- HOXB4 (homeobox B4): TRRUST; PMID 12791656
- IGF1 (insulin like growth factor 1): ExTRI (sign from the factor's usual mode); PMID 21460853
- LPIN1 (lipin 1): TRRUST (sign from the factor's usual mode); PMID 19553673
- ADIPOQ (adiponectin, C1Q and collagen domain containing): ExTRI (sign from the factor's usual mode); PMID 16954217
- FMR1 (fragile X messenger ribonucleoprotein 1): HTRI (sign from the factor's usual mode); PMID 16886907
- ACSBG1 (acyl-CoA synthetase bubblegum family member 1): ExTRI (sign from the factor's usual mode); PMID 1310523
- CDC25C (cell division cycle 25C): ExTRI, NTNU curated; PMID 12741956
- TNFSF11 (TNF superfamily member 11): CytReg (sign from the factor's usual mode); PMID 15601870
- ABCB1 (ATP binding cassette subfamily B member 1): DoRothEA-A, ExTRI, TRRUST (sign from the factor's usual mode); PMID 16223781, 18234965, 22154511, 7961962, 9187262
- GCH1 (GTP cyclohydrolase 1): SIGNOR; PMID 15496512
- ACLY (ATP citrate lyase): NTNU curated (sign from the factor's usual mode); PMID 10801800

Repressed targets (5):
- CHEK2 (checkpoint kinase 2): ExTRI, GEREDB; PMID 15044452
- NPR1 (natriuretic peptide receptor 1): ExTRI, GEREDB; PMID 11022037
- PLK1 (polo like kinase 1): ExTRI, NTNU curated; PMID 24407240
- CDK1 (cyclin dependent kinase 1): ExTRI, GEREDB; PMID 10438472, 10514438
- IL10 (interleukin 10): CytReg; PMID 16256199
